One subsystem of Recon 2, a genome-scale metabolic model of Homo sapiens, version 2.04: 7 reactions and 4 genes.

1. catalase, EC 1.11.1.6
   2 Hydrogen peroxide -> O2 + 2 H2O  (mitochondrion)
   Genes: CAT
   Evidence: PMID 1657986, 3755525

2. superoxide dismutase, EC 1.15.1.1
   2 H+ + 2 superoxide -> O2 + Hydrogen peroxide  (cytosol)
   Genes: SOD1
   Evidence: PMID 1332049, 3889846

3. superoxide dismutase, extracellular, EC 1.15.1.1
   2 H+ + 2 superoxide -> Hydrogen peroxide + O2  (extracellular space)
   Genes: SOD3
   Evidence: PMID 12126755, 3476950, 9228011

4. superoxide dismutase, EC 1.15.1.1
   2 H+ + 2 superoxide -> O2 + Hydrogen peroxide  (mitochondrion)
   Genes: SOD2
   Evidence: PMID 12649272, 9376114
   Note: TV (8-15-2003)

5. superoxide dismutase, nuclear, EC 1.15.1.1
   2 H+ + 2 superoxide -> Hydrogen peroxide + O2  (nucleus)
   Genes: SOD1
   Evidence: PMID 1332049, 3889846

6. superoxide dismutase, peroxisome, EC 1.15.1.1
   2 H+ + 2 superoxide -> O2 + Hydrogen peroxide  (peroxisome)
   Genes: SOD1
   Evidence: PMID 1332049, 3889846

7. hydrogen-peroxide:hydrogen-peroxide oxidoreductase EC:1.11.1.6
   2 Hydrogen peroxide -> 2 H2O + O2  (cytosol)
   Genes: CAT
   Evidence: PMID 12054464, 1657986

Subsystem: ROS detoxification